A mathematical model

Component c11
  values: c11 = 9000 per millilitre
  d(c11)/dtime = (-p1) * c11 - p2 * c11 - p5 * c11 + p6 * c12
Component c21
  values: c21 = 0 per millilitre
  d(c21)/dtime = p1 * c11 - p4 * c21 - p11 * c21 + p12 * c22
Component c31
  values: c31 = 0 per millilitre
  d(c31)/dtime = p2 * c11 - p3 * c31 - p7 * c31 + p8 * c32
Component c41
  values: c41 = 0 per millilitre
  d(c41)/dtime = p3 * c31 + p4 * c21 - p9 * c41 + p10 * c42
Component c51
  values: c51 = 0 per millilitre
  d(c51)/dtime = p13 * c11 - p14 * c51 + p15 * c52
Component c12
  values: c12 = 12000 per millilitre
  d(c12)/dtime = p5 * c11 - p6 * c12
Component c22
  values: c22 = 0 per millilitre
  d(c22)/dtime = p11 * c21 - p12 * c22
Component c32
  values: c32 = 0 per millilitre
  d(c32)/dtime = p7 * c31 - p8 * c32
Component c42
  values: c42 = 0 per millilitre
  d(c42)/dtime = p9 * c41 - p10 * c42
Component c52
  values: c52 = 0 per millilitre
  d(c52)/dtime = p14 * c51 - p15 * c52
Component model_parameters
  values: p1 = 0.032044 per hour, p2 = 0.01663 per hour, p3 = 0.001885 per hour, p4 = 0.019571 per hour, p5 = 6.36302 per hour, p6 = 7.57412 per hour, p7 = 1.14054 per hour, p8 = 1.42912 per hour, p9 = 9.76864 per hour, p10 = 5.36408 per hour, p11 = 4.88197 per hour, p12 = 5.35651 per hour, p13 = 0.052968 per hour, p14 = 0.443166 per hour, p15 = 0.1037 per hour

This is Model Status (CellML model, repository ModelEngineering/ExplorerSB).

Publication: PMID 18983865

Made in COR. Model runs in OpenCell to recreate results from figure 3b in published paper. This is the aroclor version of the experiment.
ABSTRACT: Drug biotransformation is one of the most important parameters of preclinical screening tests for the registration of new drug candidates. Conventional existing tests rely on nonhuman models which deliver an incomplete metabolic profile of drugs due to the lack of proper CYP450 expression as seen in human liver in vivo. In order to overcome this limitation, we used an organotypical model of human primary hepatocytes for the biotransformation of the drug diazepam with special reference to metabolites in both the cell matrix phase and supernatant and its interaction of three inducers (phenobarbital, dexamethasone, aroclor 1254) in different time responses (1, 2, 4, 8, 24 h). Phenobarbital showed the strongest inducing effect in generating desmethyldiazepam and induced up to a 150 fold increase in oxazepam-content which correlates with the increased availability of the precursor metabolites (temazepam and desmethyldiazepam). Aroclor 1254 and dexamethasone had the strongest inducing effect on temazepam and the second strongest on oxazepam. The strong and overlapping inductive role of phenobarbital strengthens the participation of CYP2B6 and CYP3A in diazepam N-demethylation and CYP3A in temazepam formation. Aroclor 1254 preferentially generated temazepam due to the interaction with CYP3A and potentially CYP2C19. In parallel we represented these data in the form of a mathematical model with two compartments explaining the dynamics of diazepam metabolism with the effect of these other inducers in human primary hepatocytes. The model consists of ten differential equations, with one for each concentration c(i,j) (i=diazepam, temazepam, desmethyldiazepam, oxazepam, other metabolites) and one for each compartment (j= cell matrix phase, supernatant), respectively. The parameters p(k) (k=1, 2, 3, 4, 13) are rate constants describing the biotransformation of diazepam and its metabolites and the other parameters (k=5, 6, 7, 8, 9, 10, 11, 12, 14, 15) explain the concentration changes in the two compartments.
The complete original paper reference is cited below:
Two compartment model of diazepam biotransformation in an organotypical culture of primary human hepatocytes, Ali Acikgoz et al, 2009, Toxicology and applied pharmacology, 234, 179-191. PubMed ID: 18983865